Regulon: T-box(Ile) regulon
Species: Lactobacillus delbrueckii subsp. bulgaricus ATCC BAA-365
Database: RegPrecise 3
Biological process: Amino acid metabolism
Effector: Ile-tRNA
Regulator family: RF00230
Regulog: T-box(Ile) - Lactobacillaceae
Regulator type: RNA regulatory element
Size: 1 genes in 1 operons
Method: comparative genomics reconstruction; positions are relative to the first gene's start codon

Regulated operons:
Operon ileS
  Element: TTAATAAATCAGACT... at -242 (score 45.1)
  ileS (LBUL_0681): Isoleucyl-tRNA synthetase (EC 6.1.1.5)
